Enzyme: 2-hydroxymuconate-6-semialdehyde dehydrogenase
EC 1.2.1.85
Class: Oxidoreductases > Acting on the aldehyde or oxo group of donors > With NAD+ or NADP+ as acceptor
Systematic name: 2-hydroxymuconate-6-semialdehyde:NAD+ oxidoreductase
Also called: xylG (gene name); praB (gene name)

Reaction:
- 2-hydroxymuconate-6-semialdehyde + NAD+ + H2O = (2Z,4E)-2-hydroxyhexa-2,4-dienedioate + NADH + 2 H+

Reactions in KEGG:
- 2-Hydroxy-5-methyl-cis,cis-muconic semialdehyde + NAD+ + H2O <=> 2-Hydroxy-5-methyl-cis,cis-muconate + NADH + H+ (R05353)
- 2-Hydroxymuconate semialdehyde + NAD+ + H2O <=> 2-Hydroxymuconate + NADH + H+ (R02762)

Substrates:
- 2-hydroxymuconate-6-semialdehyde; NAD+; H2O

Products:
- (2Z,4E)-2-hydroxyhexa-2,4-dienedioate; NADH; H+

Pathways:
- Benzoate degradation (map00362)
- Xylene degradation (map00622)
- Metabolic pathways (map01100)
- Microbial metabolism in diverse environments (map01120)

Comment:
- This substrate for this enzyme is formed by meta ring cleavage of catechol (EC 1.13.11.2, catechol 2,3-dioxygenase), and is an intermediate in the bacterial degradation of several aromatic compounds. Has lower activity with benzaldehyde [1]. Activity with NAD+ is more than 10-fold higher than with NADP+ [3]. cf. EC 1.2.1.32, aminomuconate-semialdehyde dehydrogenase.

Orthologs:
- aminomuconate-semialdehyde/2-hydroxymuconate-6-semialdehyde dehydrogenase (dmpC, xylG, K10217)

History:
- EC 1.2.1.85 created 2012

References:
- Inoue J et al. Overlapping substrate specificities of benzaldehyde dehydrogenase (the xylC gene product) and 2-hydroxymuconic semialdehyde dehydrogenase (the xylG gene product) encoded by TOL plasmid pWW0 of Pseudomonas putida. J Bacteriol 177:1196-201 (1995) PMID:7868591
- Orii C et al. Metabolism of 4-amino-3-hydroxybenzoic acid by Bordetella sp. strain 10d: A different modified meta-cleavage pathway for 2-aminophenols. Biosci Biotechnol Biochem 70:2653-61 (2006) PMID:17090920
- Kasai D et al. Uncovering the protocatechuate 2,3-cleavage pathway genes. J Bacteriol 191:6758-68 (2009) PMID:19717587
